A human signalling or metabolic network element (an asterisk marks a variant)

Definition
CENPA == CENPC == CENP-LN+CENP-HIKM+CENP-OPQUR == CENP-TWSX

Steps
Step 1: CENPA forms a complex with CENPC.
Step 2: CENPC forms a complex with CENP-LN+CENP-HIKM+CENP-OPQUR ((CENPL+CENPN)+(CENPH+CENPI+CENPK+CENPM)+(CENPO+CENPP+CENPQ+CENPU+ITGB3BP)).
Step 3: CENP-LN+CENP-HIKM+CENP-OPQUR forms a complex with CENP-TWSX (CENPT+CENPW+CENPS+CENPX).

Genes
CENPA; centromere protein A (GeneID 1058)
CENPC; centromere protein C (GeneID 1060)
CENPL; centromere protein L (GeneID 91687)
CENPN; centromere protein N (GeneID 55839)
CENPH; centromere protein H (GeneID 64946)
CENPI; centromere protein I (GeneID 2491)
CENPK; centromere protein K (GeneID 64105)
CENPM; centromere protein M (GeneID 79019)
CENPO; centromere protein O (GeneID 79172)
CENPP; centromere protein P (GeneID 401541)
CENPQ; centromere protein Q (GeneID 55166)
CENPU; centromere protein U (GeneID 79682)
ITGB3BP; integrin subunit beta 3 binding protein (GeneID 23421)
CENPT; centromere protein T (GeneID 80152)
CENPW; centromere protein W (GeneID 387103)
CENPS; centromere protein S (GeneID 378708)
CENPX; centromere protein X (GeneID 201254)

This network is Organization of the inner kinetochore.
KEGG network element N01525, Homo sapiens
Type: Reference

Network maps
Regulation of kinetochore-microtubule interactions (nt06515)

References
Jia L et al. Tracking spindle checkpoint signals from kinetochores to APC/C. Trends Biochem Sci 38:302-11 (2013) doi:10.1016/j.tibs.2013.03.004
Navarro AP and Cheeseman IM. Kinetochore assembly throughout the cell cycle. Semin Cell Dev Biol 117:62-74 (2021) doi:10.1016/j.semcdb.2021.03.008
